Pathway figure: Metabolic reprogramming in glucose-6-phosphate isomerase (GPI)-KO cells
Paper: Metabolic Plasiticy in Cancers—Distinct Role of Glycolytic Enzymes GPI, LDHs or Membrane Transporters MCTs. Maša Ždralević, et al. Front Oncol. 2017;7:313. PMC5742324, F2

Caption: Metabolic reprogramming in glucose-6-phosphate isomerase (GPI)-KO cells. A switch from glycolytic metabolism to oxidative phosphorylation (OXPHOS) caused by the complete GPI disruption is shown. LS174T WT cells are highly glycolytic and do not use mitochondria for ATP production (A). Contrarily, cells survive GPI disruption by re-activating pentose phosphate pathway (PPP) and OXPHOS (B). Oxygen consumption rate (OCR) of LS174T WT and GPI-KO cells was evaluated with Seahorse XF24 bioanalyzer (C). The mean ± SEM is representative of four independent experiments performed in quadruplicate. The figure is adapted from Ref. (). Glc, glucose, oligo, oligomycin, FCCP, carbonyl cyanide-4-(trifluoromethoxy) phenylhydrazone, rot, rotenone, antA, antimycin A.
